One subsystem of OptFlux repository model iCY1106, a genome-scale metabolic model of an organism that the file does not name: 12 reactions and 13 genes.

1. GTP cyclohydrolase II, EC 3.5.4.25, 3.6.3.1
   3 H2O + GTP C10H12N5O14P3 → 2 H+ + diphosphate + formate + 2,5-Diamino-6-(1-D-ribosylamino)pyrimidin-4(3H)-one 5'-phosphate  (cytoplasm)
   Genes: (MA-210-198) or (MA-213-328)

2. 2,5-diamino-6-(ribosylamino)-4(3H)-pyrimidinone 5-phosphate reductase, EC 1.1.1.302
   H+ + NADH + 2,5-Diamino-6-(1-D-ribosylamino)pyrimidin-4(3H)-one 5'-phosphate → nad+ + 2,5-diamino-6-ribitylamino-4(3H)-pyrimidinone 5'-phosphate  (cytoplasm)
   Genes: MA-067-353

3. 2,5-diamino-6-(5-phospho-D-ribitylamino)-pyrimidin-4(3H)-one deaminase
   H+ + H2O + 2,5-diamino-6-ribitylamino-4(3H)-pyrimidinone 5'-phosphate → ammonia + 5-Amino-6-(5-phospho-D-ribitylamino)uracil  (cytoplasm)
   Genes: MA-153-133

4. unknown, EC 3.1.3.-
   H+ + H2O + 5-Amino-6-(5-phospho-D-ribitylamino)uracil → orthophosphate + 5-amino-6-(d-ribitylamino)uracil  (cytoplasm)

5. 6,7-dimethyl-8-ribityllumazine synthase, EC 2.5.1.78
   5-amino-6-(d-ribitylamino)uracil + 2-hydroxy-3-oxobutyl phosphate → 2 H2O + orthophosphate + 6,7-dimethyl-8-(1-d-ribityl)lumazine  (cytoplasm)
   Genes: MA-182-360

6. Riboflavin synthase, EC 2.5.1.9
   H+ + 2 6,7-dimethyl-8-(1-d-ribityl)lumazine → 5-amino-6-(d-ribitylamino)uracil + vitamin b2;riboflavin  (cytoplasm)
   Genes: MA-184-368

7. Riboflavin kinase, EC 2.7.1.26
   adenosine 5'-triphosphate + vitamin b2;riboflavin → adenosine 5'-diphosphate + riboflavin-5-phosphate  (cytoplasm)
   Genes: MA-162-359

8. FAD synthetase, EC 2.7.7.2
   adenosine 5'-triphosphate + H+ + riboflavin-5-phosphate → diphosphate + FAD  (cytoplasm)
   Genes: MA-182-328

9. Acid phosphatase, EC 3.1.3.2
   H2O + riboflavin-5-phosphate → orthophosphate + vitamin b2;riboflavin  (cytoplasm)
   Genes: MA-334-124

10. 3,4-dihydroxy-2-butanone 4-phosphate synthase, EC 4.1.99.12
   d-ribulose 5-phosphate → H+ + formate + 2-hydroxy-3-oxobutyl phosphate  (cytoplasm)
   Genes: (MA-213-399) or (MA-334-235)

11. Riboflavin kinase, EC 2.7.1.26
   adenosine 5'-triphosphate + vitamin b2;riboflavin → adenosine 5'-diphosphate + riboflavin-5-phosphate  (mitochondrion)
   Genes: MA-162-359

12. Acid phosphatase, EC 3.1.3.2
   H2O + riboflavin-5-phosphate → orthophosphate + vitamin b2;riboflavin  (extracellular)
   Genes: (MA-120-166) or (MA-112-121)

Subsystem: Metabolism of Cofactors and Vitamins:Riboflavin metabolism